Fatty acid biosynthesis in Debaryomyces hansenii (strain ATCC 36239 / CBS 767 / BCRC 21394 / JCM 1990 / NBRC 0083 / IGC 2968) (Yeast) (Torulaspora hansenii)

Class: Lipid metabolism

Member: Very-long-chain 3-oxoacyl-CoA reductase, gene DEHA2G10780g, UniProt Q6BIG0, EC 1.1.1.330
  a very-long-chain (3R)-3-hydroxyacyl-CoA + NADP(+) = a very-long-chain 3-oxoacyl-CoA + NADPH + H(+) [RHEA:48680]
  Location: Endoplasmic reticulum membrane; Single-pass membrane protein
  Evidence for the pathway: by similarity
